MNXR111838: carboxyphosphamide:NADP+ oxidoreductase

Reaction: H(+) (MNXM1) + Carboxyphosphamide (MNXM5656) + NADPH (MNXM738702) = Aldophosphamide (MNXM2968) + NADP(+) (MNXM5) + H2O (WATER)
Mass and charge balanced.
Compounds:
- H(+) (MNXM1; mnx:PROTON), H, charge 1, SMILES [H+]
- Carboxyphosphamide (MNXM5656; chebi:3410), C7H15Cl2N2O4P, charge 0, SMILES NP(=O)(OCCC(=O)O)N(CCCl)CCCl
- NADPH (MNXM738702; chebi:57783), C21H26N7O17P3, charge -4, SMILES NC(=O)C1=CN([C@@H]2O[C@H](COP(=O)([O-])OP(=O)([O-])OC[C@H]3O[C@@H](N4C=NC5=C4N=CN=C5N)[C@H](OP(=O)([O-])[O-])[C@@H]3O)[C@@H](O)[C@H]2O)C=CC1
- Aldophosphamide (MNXM2968; chebi:2560), C7H15Cl2N2O3P, charge 0, SMILES NP(=O)(OCCC=O)N(CCCl)CCCl
- NADP(+) (MNXM5; chebi:58349), C21H25N7O17P3, charge -3, SMILES NC(=O)C1=CC=C[N+]([C@@H]2O[C@H](COP(=O)([O-])OP(=O)([O-])OC[C@H]3O[C@@H](N4C=NC5=C4N=CN=C5N)[C@H](OP(=O)([O-])[O-])[C@@H]3O)[C@@H](O)[C@H]2O)=C1
- H2O (WATER; mnx:WATER), H2O, charge 0, SMILES [H]O[H]
EC numbers: 1.2.1.5 (aldehyde dehydrogenase [NAD(P)(+)])

The same reaction in each source database:
- KEGG R08283 (carboxyphosphamide:NADP+ oxidoreductase): Aldophosphamide + NADP+ + H2O <=> Carboxyphosphamide + NADPH + H+
- ModelSEED rxn11811 (carboxyphosphamide:NADP+ oxidoreductase; R08283): H2O + NADP + Aldophosphamide = NADPH + 2 H+ + Carboxyphosphamide
